Reaction: Pail345p hs 16 0 18 0 (MNXM147545) + H2O (WATER) = Pail45p hs 16 0 18 0 (MNXM147559) + phosphate (MNXM9)
Not balanced or not checked.
Compounds:
- Pail345p hs 16 0 18 0 (MNXM147545; biggM:pail345p_hs_16_0_18_0)
- H2O (WATER; mnx:WATER), H2O, charge 0, SMILES [H]O[H]
- Pail45p hs 16 0 18 0 (MNXM147559; biggM:pail45p_hs_16_0_18_0)
- phosphate (MNXM9; chebi:43474), HO4P, charge -2, SMILES [H]OP(=O)([O-])[O-]

The same reaction in each source database:
- BiGG: Phosphate + Pail45p hs 16 0 18 0[c] = H2O H2O + Pail345p hs 16 0 18 0[c]

Names: PI345P3P 16 0 18 0

Source identifiers: BiGG PI345P3P_16_0_18_0
MetaNetX MNXR102663
